Pathway figure: Signaling Pathway and Dysregulation of PD1 and its Ligands in Lymphoid Malignancies
Paper: Signaling Pathway and Dysregulation of PD1 and its Ligands in Lymphoid Malignancies. Yi Xia, et al. Biochim Biophys Acta. ;1865(1):58-71. PMC4733614, F4
Candidate Homo sapiens genes, from OCR of the figure and alias matching: APC, CD28, CD80, IFNG, OTC

Caption: Tumor cells typically overexpress PD-L1 due to intrinsic factors (genetic alterations, activation of certain signaling pathways, and viral infection) and extrinsic factors (cytokines, such as IFN-γ, secreted by T cells attempting to destroy tumor cells). Interactions of tumor cell PD-L1 and PD-1 on immune cells of the tumor microenvironment (T cells and NK cells) induce immune cell exhaustion and result in failure to activate antitumor immunity.
